TGF-beta receptor signaling in EMT (epithelial to mesenchymal transition)

Organism: Homo sapiens
Source: Reactome R-HSA-2173791; GO: transforming growth factor beta receptor signaling pathway (GO:0007179)

In normal cells and in the early stages of cancer development, signaling by TGF-beta plays a tumor suppressive role, as SMAD2/3:SMAD4-mediated transcription inhibits cell division by downregulating MYC oncogene transcription and stimulating transcription of CDKN2B tumor suppressor gene. In advanced cancers however, TGF-beta signaling promotes metastasis by stimulating epithelial to mesenchymal transition (EMT).
TGFBR1 is recruited to tight junctions by binding PARD6A, a component of tight junctions. After TGF-beta stimulation, activated TGFBR2 binds TGFBR1 at tight junctions, and phosphorylates both TGFBR1 and PARD6A. Phosphorylated PARD6A recruits SMURF1 to tight junctions. SMURF1 is able to ubiquitinate RHOA, a component of tight junctions needed for tight junction maintenance, leading to disassembly of tight junctions, an important step in EMT (Wang et al. 2003, Ozdamar et al. 2005).
PMID: 14657501, 15761148

Part of: Signaling by TGF-beta Receptor Complex

Steps in order:

1. TGFBR1 is recruited to tight junctions by PARD6A
Equation: Tight Junction Complex:PARD6A:RHOA [cell junction] + 2 TGFBR1:FKBP1A [plasma membrane] → Tight Junction Complex:TGFBR1:PARD6A:RHOA [cell junction]
TGFBR1 binds to PARD6A, a component of tight junctions, and localizes to tight junctions irrespective of TGF-beta stimulation. The N-terminus of PARD6A, containing a PB1 domain necessary for interactions with PRKCZ, is necessary for binding to TGFBR1 (Ozdamar et al. 2005).
PARD6A, bound to PARD3 and PRKCZ, is associated with tight junctions through JAM-A (Ebnet et al. 2001), which is bound to CGN (cingulin) (Bazzoni et al. 2000). CGN binds ARHGEF18 (p114RhoGEF), and ARHGEF18 recruits RHOA to tight junctions. Other components of the tight junction structure are not shown in this context (Terry et al. 2011).
Junctional RHOA activity is required for maintenance of junctional integrity through regulation of actinomyosin cytoskeleton organization (Terry et al. 2011). This was inferred from experiments in which a recombinant mouse Pard6a and recombinant human TGFBR1 were studied in the context of endogenous mouse tight junctions.
Where:
  Tight Junction Complex:PARD6A:RHOA = complex of F11R, PARD3:PARD6A:PRKCZ, RHOA:GTP, CGN, ARHGEF18
  PARD3:PARD6A:PRKCZ = complex of PARD6A, PRKCZ, PARD3
  RHOA:GTP = complex of GTP, RhoA
  TGFBR1:FKBP1A = complex of TGFBR1, FKBP1A
  Tight Junction Complex:TGFBR1:PARD6A:RHOA = complex of Tight Junction Complex:PARD6A:RHOA, 2 TGFBR1:FKBP1A
PMID: 10877843, 15761148, 11447115, 12953056, 21258369
Next: step 2

2. TGFBR2 is recruited to tight junctions after TGF-beta stimulation
Equation: Tight Junction Complex:TGFBR1:PARD6A:RHOA [cell junction] + Dimeric TGFB1:TGFBR2 homodimer [plasma membrane] → Tight Junction Complex:TGFB1:TGFBR2:TGFBR1:PARD6A:RHOA [cell junction] + 2 FKBP1A [cytosol]
After TGF-beta stimulation, TGFBR2 binds TGFBR1 anchored to tight junctions through association with PARD6A (Ozdamar et al. 2005). FKBP1A (FKBP12) prevents phosphorylation of TGFBR1 by TGFBR2 in the absence of ligand. FKBP1A dissociates from TGFBR1 after it forms a complex with ligand-activated TGFBR2 (Chen et al. 1997). This was inferred from experiments in which a recombinant mouse Pard6a and recombinant human TGFBR1 and TGFBR2 were studied in the context of endogenous mouse tight junctions.
Where:
  Dimeric TGFB1:TGFBR2 homodimer = complex of TGFBR2 homodimer, Dimeric TGFB1
  TGFBR2 homodimer = complex of 2 TGFBR2
  Dimeric TGFB1 = complex of 2 TGFB1
  Tight Junction Complex:TGFB1:TGFBR2:TGFBR1:PARD6A:RHOA = complex of Tight Junction Complex:PARD6A:RHOA, TGFB1:TGFBR2:TGFBR1
  TGFB1:TGFBR2:TGFBR1 = complex of TGFBR1 homodimer, TGFBR2 homodimer, Dimeric TGFB1
  TGFBR1 homodimer = complex of 2 TGFBR1
PMID: 15761148, 9233797
Follows, from another pathway: Dimeric TGFB1 binds to TGFBR2 homodimer (in TGF-beta receptor signaling activates SMADs)
Next: step 3

3. TGFBR2 phosphorylates TGFBR1 and PARD6A
Equation: Tight Junction Complex:TGFB1:TGFBR2:TGFBR1:PARD6A:RHOA [cell junction] + 13 ATP [cytosol] → 13 ADP [cytosol] + Tight Junction Complex:TGFB1:TGFBR2:p-TGFBR1:p-PARD6A:RHOA [cell junction]
TGFBR2 recruited to tight junctions after TGF-beta stimulation phosphorylates PARD6A on serine residue S345, and it also phosphorylates TGFBR1 (Ozdamar et al. 2005). This was inferred from experiments in which a recombinant mouse Pard6a and recombinant human TGFBR1 and TGFBR2 were used.
Where:
  Tight Junction Complex:TGFB1:TGFBR2:p-TGFBR1:p-PARD6A:RHOA = complex of TGFB1:TGFBR2:p-TGFBR1, Tight Junction Complex:p-PARD6A:RHOA
  TGFB1:TGFBR2:p-TGFBR1 = complex of Phospho-TGF-beta I receptor complex, TGFBR2 homodimer, Dimeric TGFB1
  Phospho-TGF-beta I receptor complex = complex of 2 p-TGFBR1
  p-TGFBR1: with O-phospho-L-serine at 165, O-phospho-L-threonine at 185, O-phospho-L-threonine at 186, O-phospho-L-serine at 187, O-phospho-L-serine at 189, O-phospho-L-serine at 191
  Tight Junction Complex:p-PARD6A:RHOA = complex of F11R, PARD3:p-PARD6A:PRKCZ, RhoA, CGN, ARHGEF18
  PARD3:p-PARD6A:PRKCZ = complex of PRKCZ, PARD3, p-PARD6A
  p-PARD6A: with O-phospho-L-serine at 345
PMID: 15761148
Next: step 4

4. SMURF1 binds phosphorylated PARD6A
Equation: SMURF1 [cytosol] + Tight Junction Complex:TGFB1:TGFBR2:p-TGFBR1:p-PARD6A:RHOA [cell junction] → Tight Junction Complex:TGFB1:TGFBR2:p-TGFBR1:p-PARD6A:RHOA:SMURF1 [plasma membrane]
SMURF1 ubiquitin ligase is recruited to tight junctions by binding to phosphorylated PARD6A (Ozdamar et al. 2005).
Where:
  Tight Junction Complex:TGFB1:TGFBR2:p-TGFBR1:p-PARD6A:RHOA:SMURF1 = complex of SMURF1, Tight Junction Complex:TGFB1:TGFBR2:p-TGFBR1:p-PARD6A:RHOA
PMID: 15761148
Next: step 5

5. SMURF1 ubiquitinates RHOA
Equation: Tight Junction Complex:TGFB1:TGFBR2:p-TGFBR1:p-PARD6A:RHOA:SMURF1 [plasma membrane] + ubiquitin [cytosol] → Tight Junction Complex:TGFB1:TGFBR2:p-TGFBR1:p-PARD6A:Ub-RHOA:SMURF1 [cell junction]
SMURF1, recruited to tight junctions through association with phosphorylated PARD6A, ubiquitinates RHOA, leading to RHOA degradation and disassembly of tight junctions (Ozdamar et al. 2005). Disassembly of tight junctions is an important step in epithelial to mesenchymal transition. SMURF1, but not SMURF2, decreases RHOA level, and this effect is proteasome dependent (Wang et al. 2003).
Where:
  ubiquitin = any of RPS27A(1-76), UBA52(1-76), UBB(1-76), UBB(77-152), UBB(153-228), UBC(1-76), UBC(77-152), UBC(153-228), UBC(229-304), UBC(305-380), UBC(381-456), UBC(457-532), UBC(533-608), UBC(609-684)
  Tight Junction Complex:TGFB1:TGFBR2:p-TGFBR1:p-PARD6A:Ub-RHOA:SMURF1 = complex of Tight Junction Complex:TGFB1:TGFBR2:p-TGFBR1:p-PARD6A:RHOA:SMURF1, ubiquitin
PMID: 14657501, 15761148
Next: step 6

6. Disassembly of tight junctions
Inputs: Tight Junction Complex:TGFB1:TGFBR2:p-TGFBR1:p-PARD6A:Ub-RHOA:SMURF1
Compartment: cell junction
Ubiquitination of RHOA by SMURF1 leads to disassembly of tight junctions, an important step in epithelial to mesenchymal transition.
PMID: 15761148

Participating genes (16): ARHGEF18, CGN, F11R, FKBP1A, PARD3, PARD6A, PRKCZ, RHOA, RPS27A, SMURF1, TGFB1, TGFBR1, TGFBR2, UBA52, UBB, UBC